Methanotrophic bacteria metabolic pathway
Copper Active Sites in Biology. Edward I. Solomon, et al. Chem Rev. ;114(7):3659-3853. PMC4040215, Figure 116
